Relations of Homo sapiens DOP1A in Comparative Toxicogenomics Database, through Pathway Commons

DOP1A is affected by (+)-catechin [PMID 24763279]; FR900359 [PMID 37730182]; Resveratrol [PMID 23557933]; acrolein [PMID 32699268]; alpha-pinene [PMID 32699268]; aristolochic acid A [PMID 33212167]; benzene [PMID 19162166]; benzo[a]pyrene [PMID 30157460]; bisphenol A [PMID 31601247]; butanal [PMID 26079696]; cadmium atom [PMID 35301059]; caffeine [PMID 35688186]; cyclosporin A [PMID 20106945]; doxorubicin [PMID 29803840]; ethyl methanesulfonate [PMID 23649840]; formaldehyde [PMID 23649840]; fulvestrant [PMID 31601247]; hydrogen peroxide [PMID 20044591]; methyl methanesulfonate [PMID 23649840]; methylmercury chloride [PMID 28001369]; ozone [PMID 32699268]; quercetin [PMID 21632981]; urethane [PMID 28818685]; valproic acid [PMID 24383497, 28001369]; volatile organic compound [PMID 32699268].